Reaction: FADH2 + trans-2-Enoyl-OPC4-CoA + 2 H(+) = FAD + OPC4-CoA
Mass and charge balanced.
Compounds:
- FADH2 (MNXM1105762; chebi:58307), C27H33N9O15P2, charge -2, SMILES CC1=CC2=C(C=C1C)N(C[C@H](O)[C@H](O)[C@H](O)COP(=O)([O-])OP(=O)([O-])OC[C@H]1O[C@@H](N3C=NC4=C3N=CN=C4N)[C@H](O)[C@@H]1O)C1=C(N2)C(=O)NC(=O)N1
- trans-2-Enoyl-OPC4-CoA (MNXM1363918; keggC:C16336), C35H54N7O18P3S, charge 0, SMILES CC/C=C\C[C@@H]1C(=O)CC[C@@H]1C/C=C/C(=O)SCCNC(=O)CCNC(=O)[C@H](O)C(C)(C)COP(=O)(O)OP(=O)(O)OC[C@H]1O[C@@H](N2C=NC3=C2N=CN=C3N)[C@H](O)[C@@H]1OP(=O)(O)O
- H(+) (MNXM1; mnx:PROTON), H, charge 1, SMILES [H+]
- FAD (MNXM1364149; chebi:57692), C27H33N9O15P2, charge 0, SMILES CC1=CC2=C(C=C1C)N(C[C@H](O)[C@H](O)[C@H](O)COP(=O)(O)OP(=O)(O)OC[C@H]1O[C@@H](N3C=NC4=C3N=CN=C4N)[C@H](O)[C@@H]1O)C1=NC(=O)NC(=O)C1=N2
- OPC4-CoA (MNXM738494; keggC:C16335), C35H56N7O18P3S, charge 0, SMILES CC/C=C\C[C@@H]1C(=O)CC[C@@H]1CCCC(=O)SCCNC(=O)CCNC(=O)[C@H](O)C(C)(C)COP(=O)(O)OP(=O)(O)OC[C@H]1O[C@@H](N2C=NC3=C2N=CN=C3N)[C@H](O)[C@@H]1OP(=O)(O)O

The same reaction in each source database:
- KEGG: OPC4-CoA + FAD <=> trans-2-Enoyl-OPC4-CoA + FADH2
- ModelSEED: FAD + OPC4-CoA = FADH2 + trans-2-Enoyl-OPC4-CoA
- ModelSEED: FAD + OPC4-CoA = FADH2 + OPC4-trans-2-enoyl-CoA

Names: R07896; rxn971_x; acyl-CoA oxidase
EC numbers: 1.3.3.6 (acyl-CoA oxidase)
Source identifiers: KEGG R07896, ModelSEED rxn07686, ModelSEED rxn32146
MetaNetX MNXR192234
